Reaction: Na(+) (MNXM27) [side 1] + NH4(+) (MNXM729302) [side 1] + 2 chloride (MNXM735978) [side 1] = Na(+) (MNXM27) [side 2] + NH4(+) (MNXM729302) [side 2] + 2 chloride (MNXM735978) [side 2]
Mass and charge balanced. Transport between compartments.
Compounds:
- Na(+) (MNXM27; chebi:29101), Na, charge 1, SMILES [Na+]
- NH4(+) (MNXM729302; chebi:28938), H4N, charge 1, SMILES [H][N+]([H])([H])[H]
- chloride (MNXM735978; chebi:17996), Cl, charge -1, SMILES [Cl-]

The same reaction in each source database:
- BiGG: 2 Chloride [cytosol] + Sodium [cytosol] + Ammonium [cytosol] = 2 Chloride [extracellular] + Sodium [extracellular] + Ammonium [extracellular]
- VMH: Sodium [extracellular] + Ammonium [extracellular] + 2 Chloride [extracellular] => Ammonium [cytosol] + Sodium [cytosol] + 2 Chloride [cytosol]

Names: Na+-K+-Cl- cotransport (NH4+)

Source identifiers: BiGG NKCC2t, VMH NKCC2t
MetaNetX MNXR101967
